Drug: Epsiprantel (INN)
KEGG drug D07903
Also called: Cestex (TN)

## Properties
- Formula: C20H26N2O2
- Exact mass: 326.1994
- Mol weight: 326.43

## Efficacy
- Anthelmintic

## Comment
- Praziquantel derivative

## Cross-references
- CAS: 98123-83-2
- PubChem: 96024599
- LigandBox: D07903
